1-deoxy-D-xylulose 5-phosphate biosynthesis in Bordetella bronchiseptica (strain ATCC BAA-588 / NCTC 13252 / RB50) (Alcaligenes bronchisepticus)

Class: Metabolic intermediate biosynthesis

Sub-pathway: 1-deoxy-D-xylulose 5-phosphate from D-glyceraldehyde 3-phosphate and pyruvate
Step 1 of 1: 1-deoxy-D-xylulose-5-phosphate synthase, gene dxs (BB1912), UniProt Q7WL37, EC 2.2.1.7
  D-glyceraldehyde 3-phosphate + pyruvate + H(+) = 1-deoxy-D-xylulose 5-phosphate + CO2 [RHEA:12605]
  Cofactors: Mg(2+), thiamine diphosphate
  Evidence for the pathway: by sequence model
